# thiosulfate/3-mercaptopyruvate sulfurtransferase
KEGG ortholog K01011
Symbol: TST, MPST, sseA
EC: 2.8.1.1, 2.8.1.2

[Reactions catalysed]
Thiosulfate + Cyanide ion <=> Sulfite + Thiocyanate (R01931)
Mercaptopyruvate + Thioredoxin <=> Hydrogen sulfide + Pyruvate + Thioredoxin disulfide (R03105)

[Pathways]
Cysteine and methionine metabolism (map00270)
Sulfur metabolism (map00920)
Metabolic pathways (map01100)
Microbial metabolism in diverse environments (map01120)
Sulfur relay system (map04122)

[Functional classification]
Enzymes > 2. Transferases > 2.8  Transferring sulfur-containing groups > 2.8.1  Sulfurtransferases > 2.8.1.1  thiosulfate sulfurtransferase
Enzymes > 2. Transferases > 2.8  Transferring sulfur-containing groups > 2.8.1  Sulfurtransferases > 2.8.1.2  3-mercaptopyruvate sulfurtransferase

[Genes in model organisms]
Homo sapiens (human): MPST, TST
Mus musculus (house mouse): Tst, Mpst
Drosophila melanogaster (fruit fly): CG12279
Caenorhabditis elegans (nematode): mpst-1, mpst-4, mpst-2
Saccharomyces cerevisiae (budding yeast): TUM1
Arabidopsis thaliana (thale cress): RDH2, MST1
Escherichia coli K-12 MG1655: sseA
Rattus norvegicus (rat): Mpst, Tst
Danio rerio (zebrafish): mpst
Schizosaccharomyces pombe (fission yeast): tum1
Oryza sativa japonica (Japanese rice): 4328418, 4352752
Mycobacterium tuberculosis H37Rv: cysA2, sseB, cysA3, sseA
Pseudomonas aeruginosa PAO1: PA1292, rhdA

[Cross-references]
COG: COG2897
GO: 0004792 0016784

[References]
Leidel S et al. Ubiquitin-related modifier Urm1 acts as a sulphur carrier in thiolation of eukaryotic transfer RNA. Nature 458:228-32 (2009) doi:10.1038/nature07643
